Pain, Splitting
Organism: Homo sapiens
Source: DisGeNet, disease

Members (49):
ADM, AKT1, ALB, AQP1, AVP, BDKRB1, BDKRB2, CACNA2D1, CNR1, COMT, CRH, CSF2, CSF3, DISC1, DRD2, EDN1, GCH1, GRIN1, HCRT, HGF, HOXD1, HRH1, HTR1A, HTR3B, HTR7, IFNA2, IL1RN, IL2, KNG1, NPPA, NPPB, NPR1, NRG1, NTSR1, OPRK1, OXT, PDYN, PENK, PLCB1, PNOC, POMC, PROKR1, SLC9A1, TAC1, TNF, TRH, TRPA1, TRPV1, VIP